MNXR175392: D-sorbitol:(acceptor) 1-oxidoreductase

Reaction: alpha-L-sorbopyranose (MNXM1364097) + a reduced two electron carrier (MNXM36) = D-sorbitol (MNXM736685) + Acceptor (MNXM8975)
Not balanced or not checked.
Compounds:
- alpha-L-sorbopyranose (MNXM1364097; chebi:10295), C6H12O6, charge 0, SMILES OC[C@@]1(O)OC[C@H](O)[C@@H](O)[C@@H]1O
- a reduced two electron carrier (MNXM36; metacycM:Donor-H2), H4*, charge 0, SMILES [H][*]([H])([H])[H]
- D-sorbitol (MNXM736685; chebi:17924), C6H14O6, charge 0, SMILES OC[C@@H](O)[C@@H](O)[C@H](O)[C@@H](O)CO
- Acceptor (MNXM8975; keggC:C00028)
EC numbers: 1.1.99.21 (D-sorbitol dehydrogenase (acceptor))

The same reaction in each source database:
- ModelSEED rxn19380 (D-sorbitol:(acceptor) 1-oxidoreductase; D-SORBITOL-DEHYDROGENASE-RXN.c; D-sorbitol dehydrogenase (acceptor); D-sorbitol:acceptor 1-oxidoreductase): Sorbitol + Acceptor = L-Sorbose + Donor-H2
- ModelSEED rxn19381 (D-sorbitol:(acceptor) 1-oxidoreductase; D-SORBITOL-DEHYDROGENASE-RXN.e; D-sorbitol dehydrogenase (acceptor); D-sorbitol:acceptor 1-oxidoreductase): Sorbitol + Acceptor = L-Sorbose + Donor-H2
